TMEM52 (Homo sapiens): relations recorded in Comparative Toxicogenomics Database
This database curates links between chemicals and genes. Its gene-to-gene pairs are inferred by rule, often only because both genes are linked to the same chemical, so the cited papers may not show a direct effect.

TMEM52 has its expression controlled by NOG [PMID 27188386]; TGFB1 [PMID 30165855].
TMEM52 is affected by 17beta-estradiol [PMID 30165855]; Copper [PMID 20971185]; N(alpha)-methyl-L-tryptophan [PMID 31054353]; N-methyl-4-phenylpyridinium [PMID 24810058]; Resveratrol [PMID 23557933]; S-(1,2-dichlorovinyl)-L-cysteine [PMID 35811015]; aldehyde [PMID 25014914]; benzo[a]pyrene [PMID 27901495]; bisphenol A [PMID 31601247]; butanal [PMID 26079696]; cisplatin [PMID 27392435]; copper(II) sulfate [PMID 19549813]; cyclosporin A [PMID 25562108]; dorsomorphin [PMID 27188386]; fulvestrant [PMID 31601247]; gold molecular entity [PMID 34973136]; niclosamide [PMID 36318118]; pentanal [PMID 26079696]; phenylmercury acetate [PMID 26272509, 27188386]; propanal [PMID 26079696]; rotenone [PMID 29955902]; silicon dioxide [PMID 34973136]; sunitinib [PMID 31533062]; titanium dioxide [PMID 34973136]; tris(2-butoxyethyl) phosphate [PMID 29024780].
TMEM52 is affected by valproic acid [PMID 29154799].